Organism: Rhizobium johnstonii (strain DSM 114642 / LMG 32736 / 3841) (Rhizobium leguminosarum bv. viciae)

Sub-pathway: CMP-3-deoxy-D-manno-octulosonate from 3-deoxy-D-manno-octulosonate and CTP
Step 1 of 1: 3-deoxy-manno-octulosonate cytidylyltransferase, gene kdsB (RL0140), UniProt Q1MN23, EC 2.7.7.38
  3-deoxy-alpha-D-manno-oct-2-ulosonate + CTP = CMP-3-deoxy-beta-D-manno-octulosonate + diphosphate [RHEA:23448]
  Location: Cytoplasm
  Function: Activates KDO (a required 8-carbon sugar) for incorporation into bacterial lipopolysaccharide in Gram-negative bacteria.
  Evidence for the pathway: by sequence model

Pathway: CMP-3-deoxy-D-manno-octulosonate biosynthesis (nucleotide-sugar biosynthesis) in Rhizobium johnstonii (strain DSM 114642 / LMG 32736 / 3841) (Rhizobium leguminosarum bv. viciae).
